Curated lipid reactions of one Mus musculus enzyme (SwissLipids):

1. H2O + Glucosyl ceramide (d18:1(4E)) => Ceramide (d18:1(4E)) + D-glucose (RHEA:13270)
2. 1 cholesteryl-beta-D-glucoside + 1 H2O => 1 D-glucose + 1 cholesterol (RHEA:11957)
3. cholesteryl 3-beta-D-glucoside + an N-acylsphing-4-enine => a beta-D-glucosyl-(1<->1')-N-acylsphing-4-enine + cholesterol (RHEA:58266)
4. beta-D-glucosyl-N-(9Z-octadecenoyl)-sphing-4E-enine + cholesterol => cholesteryl 3-beta-D-glucoside + N-(9Z-octadecenoyl)-sphing-4-enine (RHEA:58325)

Together, these records describe Gba2 (Non-lysosomal glucosylceramidase, Q69ZF3), Mus musculus.